Left side:
- dCTP [dCTP(4−)]: CHEBI:61481; formula C9H12N3O13P3, charge -4; SMILES Nc1ccn([C@H]2C[C@H](O)[C@@H](COP(=O)([O-])OP(=O)([O-])OP(=O)([O-])[O-])O2)c(=O)n1
- H2O [water]: CHEBI:15377; formula H2O, charge 0; SMILES O
Right side:
- dCDP [dCDP(3−)]: CHEBI:58593; formula C9H12N3O10P2, charge -3; SMILES Nc1ccn([C@H]2C[C@H](O)[C@@H](COP(=O)([O-])OP(=O)([O-])[O-])O2)c(=O)n1
- phosphate [hydrogenphosphate]: CHEBI:43474; formula HO4P, charge -2; SMILES O=P([O-])([O-])O
- H(+) [hydron]: CHEBI:15378; formula H, charge 1; SMILES [H+]
Reaction SMILES (left to right): NC1=NC(=O)N([C@H]2C[C@H](O)[C@@H](COP(=O)([O-])OP(=O)([O-])OP(=O)([O-])[O-])O2)C=C1.[H]O[H]>>[H][C@]1(COP(=O)([O-])OP(=O)([O-])[O-])O[C@@]([H])(N2C=CC(N)=NC2=O)C[C@@H]1O.O=P([O-])([O-])O.[H+]
Status: approved, chemically balanced.

Literature: PMID:15576788

These participants make up RHEA:64948: dCTP + H2O = dCDP + phosphate + H(+)
Cross-references: MetaCyc RXN-14216
Comment: RHEA:64948 part of RHEA:64944
Specific form of: a 2'-deoxyribonucleoside 5'-triphosphate + H2O = a 2'-deoxyribonucleoside 5'-diphosphate + phosphate + H(+) (RHEA:64916)
